Ortholog: melanin-concentrating hormone receptor 1
KEGG ortholog K04320
Symbol: MCHR1

Pathways:
- Neuroactive ligand-receptor interaction (map04080)
- Hormone signaling (map04081)

Functional classification:
- KEGG Orthology (KO) > Brite Hierarchies > Protein families: signaling and cellular processes > G protein-coupled receptors
- G protein-coupled receptors > Rhodopsin family > Peptide > Melanin-concentrating hormone (MCH)

Genes in model organisms:
- Homo sapiens (human): MCHR1
- Mus musculus (house mouse): Mchr1
- Rattus norvegicus (rat): Mchr1
- Danio rerio (zebrafish): mchr1b, mchr1a

Cross-references:
- GO: 0030273
- TC: 9.A.14.13.6

References:
- Shimomura Y et al. Isolation and identification of melanin-concentrating hormone as the endogenous ligand of the SLC-1 receptor. Biochem Biophys Res Commun 261:622-6 (1999) doi:10.1006/bbrc.1999.1104
